Relations of Homo sapiens ZNF500 in Comparative Toxicogenomics Database, through Pathway Commons
Pathway Commons computed the links between genes from records about chemicals. Many just mean that two genes share a chemical or a treatment in the cited papers.

ZNF500 has its expression controlled by NOG [PMID 27188386].
ZNF500 is affected by Arsenic [PMID 18414638]; CGP 52608 [PMID 28238834]; Lactic Acid [PMID 30851411]; Selenium [PMID 19244175]; aristolochic acid A [PMID 33212167]; bisphenol A [PMID 31601247]; cisplatin [PMID 27392435]; dicrotophos [PMID 28302478]; dorsomorphin [PMID 27188386]; silicon dioxide [PMID 25351596]; sunitinib [PMID 31533062]; urethane [PMID 28818685]; valproic acid [PMID 23179753, 26272509, 27188386].
ZNF500 is in a complex with RORA.